COMPASS component SWD3
KEGG ortholog K14963
Symbol: WDR5, SWD3, CPS30

[Pathways]
  Polycomb repressive complex (map03083)
  Cushing syndrome (map04934)

[Functional classification]
  KEGG Orthology (KO) > Brite Hierarchies > Protein families: genetic information processing > Chromosome and associated proteins
  Chromosome and associated proteins > Eukaryotic type > Histone modification proteins > HAT complexes > ATAC complex
  Chromosome and associated proteins > Eukaryotic type > Histone modification proteins > HAT complexes > NSL complex
  Chromosome and associated proteins > Eukaryotic type > Histone modification proteins > HMT complexes > COMPASS/SET1 complex
  Chromosome and associated proteins > Eukaryotic type > Histone modification proteins > HMT complexes > COMPASS/SET1 complex (yeast)
  Chromosome and associated proteins > Eukaryotic type > Histone modification proteins > HMT complexes > MLL-HCF complex
  Chromosome and associated proteins > Eukaryotic type > Histone modification proteins > HMT complexes > MLL3/MLL4 complex
  Chromosome and associated proteins > Eukaryotic type > Histone modification proteins > Polycomb repressive complex (PRC) and associated proteins > Noncanonical PRC1 (PRC1.6)

[Genes in model organisms]
  Homo sapiens (human): WDR5, WDR5B
  Mus musculus (house mouse): Wdr5, Wdr5b
  Drosophila melanogaster (fruit fly): CG10931, wds
  Caenorhabditis elegans (nematode): wdr-5.1, wdr-5.2, wdr-5.3
  Saccharomyces cerevisiae (budding yeast): SWD3
  Arabidopsis thaliana (thale cress): WDR5a, WDR5b
  Rattus norvegicus (rat): Wdr5b, Wdr5
  Danio rerio (zebrafish): wdr5
  Schizosaccharomyces pombe (fission yeast): swd3
  Oryza sativa japonica (Japanese rice): 4333964, 4343672

[References]
  Patel A et al. On the mechanism of multiple lysine methylation by the human mixed lineage leukemia protein-1 (MLL1) core complex. J Biol Chem 284:24242-56 (2009) doi:10.1074/jbc.M109.014498
  Krogan NJ et al. COMPASS, a histone H3 (Lysine 4) methyltransferase required for telomeric silencing of gene expression. J Biol Chem 277:10753-5 (2002) doi:10.1074/jbc.C200023200
  Gori F et al. Cloning and characterization of a novel WD-40 repeat protein that dramatically accelerates osteoblastic differentiation. J Biol Chem 276:46515-22 (2001) doi:10.1074/jbc.M105757200
